Environment pipeline
A RAPID PROTOTYPING ENVIRONMENT FOR CLOSED-LOOP NEUROMODULATION USING THE BRAIN INTERCHANGE SYSTEM. Amir Hossein Ayyoubi, et al. Proc Des Med Devices Conf. 2026;2026(NA). PMC13285958, F3

The environment pipeline. The GUI is responsible for interacting with the user for overseeing the environment. Additionally, GUI serves as the central control interface, managing bidirectional communication with both the Simulink model and the BIC. Commands are indicated by green and data stream by orange arrows. The impedance measurement pathway is also illustrated, highlighting the direct GUI-BIC communication that bypasses the Simulink model. The Simulink performs real-time (RT) data acquisition, stimulation, and event detection in the closed loop pipeline
